L-histidine biosynthesis in Azoarcus olearius

Class: Amino-acid biosynthesis

Sub-pathway: L-histidine from 5-phospho-alpha-D-ribose 1-diphosphate
Step 1 of 9: ATP phosphoribosyltransferase, gene hisG (azo0817), UniProt A1K3M9, EC 2.4.2.17
  1-(5-phospho-beta-D-ribosyl)-ATP + diphosphate = 5-phospho-alpha-D-ribose 1-diphosphate + ATP [RHEA:18473]
  Location: Cytoplasm
  Evidence for the pathway: by sequence model
Step 1 of 9: ATP phosphoribosyltransferase regulatory subunit, gene hisZ (azo0937), UniProt A1K3Z9
  Location: Cytoplasm
  Function: Required for the first step of histidine biosynthesis. May allow the feedback regulation of ATP phosphoribosyltransferase activity by histidine.
  Evidence for the pathway: by sequence model
Step 2 of 9: Phosphoribosyl-ATP pyrophosphatase, gene hisE (azo3342), UniProt A1KAV2, EC 3.6.1.31
  1-(5-phospho-beta-D-ribosyl)-ATP + H2O = 1-(5-phospho-beta-D-ribosyl)-5'-AMP + diphosphate + H(+) [RHEA:22828]
  Location: Cytoplasm
  Evidence for the pathway: by sequence model
Step 3 of 9: Phosphoribosyl-AMP cyclohydrolase, gene hisI (azo3343), UniProt A1KAV3, EC 3.5.4.19
  1-(5-phospho-beta-D-ribosyl)-5'-AMP + H2O = 1-(5-phospho-beta-D-ribosyl)-5-[(5-phospho-beta-D-ribosylamino)methylideneamino]imidazole-4-carboxamide [RHEA:20049]
  Cofactors: Mg(2+), Zn(2+)
  Location: Cytoplasm
  Evidence for the pathway: by sequence model
Step 4 of 9: 1-(5-phosphoribosyl)-5-[(5-phosphoribosylamino)methylideneamino] imidazole-4-carboxamide isomerase, gene hisA (azo3345), UniProt A1KAV5, EC 5.3.1.16
  1-(5-phospho-beta-D-ribosyl)-5-[(5-phospho-beta-D-ribosylamino)methylideneamino]imidazole-4-carboxamide = 5-[(5-phospho-1-deoxy-D-ribulos-1-ylimino)methylamino]-1-(5-phospho-beta-D-ribosyl)imidazole-4-carboxamide [RHEA:15469]
  Location: Cytoplasm
  Evidence for the pathway: by sequence model
Step 5 of 9: Imidazole glycerol phosphate synthase subunit HisF, gene hisF (azo3344), UniProt A1KAV4, EC 4.3.2.10
  5-[(5-phospho-1-deoxy-D-ribulos-1-ylimino)methylamino]-1-(5-phospho-beta-D-ribosyl)imidazole-4-carboxamide + L-glutamine = D-erythro-1-(imidazol-4-yl)glycerol 3-phosphate + 5-amino-1-(5-phospho-beta-D-ribosyl)imidazole-4-carboxamide + L-glutamate + H(+) [RHEA:24793]
  Location: Cytoplasm
  Function: IGPS catalyzes the conversion of PRFAR and glutamine to IGP, AICAR and glutamate. The HisF subunit catalyzes the cyclization activity that produces IGP and AICAR from PRFAR using the ammonia provided by the HisH subunit.
  Evidence for the pathway: by sequence model
Step 6 of 9: Imidazoleglycerol-phosphate dehydratase, gene hisB (azo3347), UniProt A1KAV7, EC 4.2.1.19
  D-erythro-1-(imidazol-4-yl)glycerol 3-phosphate = 3-(imidazol-4-yl)-2-oxopropyl phosphate + H2O [RHEA:11040]
  Location: Cytoplasm
  Evidence for the pathway: by sequence model
